Choline (part 28 of 28)
Mus musculus, Comparative Toxicogenomics Database, MeSH D002794

- Choline inhibits the reaction [Cadmium Chloride results in increased lactate dehydrogenase activity], in Liver, Hepatocytes, Cell Line (PMID 38241915)
- Choline inhibits the reaction [Cadmium Chloride results in increased lactic acid secretion], in Liver, Hepatocytes, Cell Line (PMID 38241915)
- [Methionine deficiency co-treated with Choline deficiency] results in increased L-alanine:2-oxoglutarate aminotransferase activity, in Serum (PMID 22915297)
- Quercetin inhibits the reaction [[Methionine deficiency co-treated with Choline deficiency] results in increased L-alanine:2-oxoglutarate aminotransferase activity], in Serum (PMID 22915297)
- Choline results in increased L-aspartate:2-oxoglutarate aminotransferase activity, in Serum (PMID 27567547)
- [Methionine deficiency co-treated with Choline deficiency] results in increased L-aspartate:2-oxoglutarate aminotransferase activity, in Serum (PMID 22915297)
- Quercetin inhibits the reaction [[Methionine deficiency co-treated with Choline deficiency] results in increased L-aspartate:2-oxoglutarate aminotransferase activity], in Serum (PMID 22915297)
- Ursolic Acid inhibits the reaction [Choline results in increased L-aspartate:2-oxoglutarate aminotransferase activity], in Serum (PMID 27567547)
- alisol A 24-acetate inhibits the reaction [[Methionine deficiency co-treated with Choline deficiency] results in increased leukocyte migration involved in inflammatory response], in Liver (PMID 27773935)
- [Methionine deficiency co-treated with Choline deficiency co-treated with 3,4,5,3',4'-pentachlorobiphenyl] results in increased leukocyte migration involved in inflammatory response, in Liver (PMID 28163111)
- [Methionine deficiency co-treated with Choline deficiency co-treated with aroclor 1260] results in increased leukocyte migration involved in inflammatory response, in Liver (PMID 28163111)
- [Methionine deficiency co-treated with Choline deficiency] results in increased leukocyte migration involved in inflammatory response, in Liver (PMID 27773935, 28163111)
- [Methionine deficiency co-treated with Choline deficiency] results in increased lipid biosynthetic process, in Liver (PMID 27984176)
- olaparib inhibits the reaction [[Methionine deficiency co-treated with Choline deficiency] results in increased lipid biosynthetic process], in Liver (PMID 27984176)
- [Choline deficiency co-treated with Methionine deficiency] results in increased lipid catabolic process, in Liver, Cell Line (PMID 26498332)
- Choline results in increased lipid catabolic process, in Liver (PMID 27567547)
- chrysin inhibits the reaction [[[Methionine deficiency co-treated with Choline deficiency] affects lipid catabolic process] which results in increased abundance of Malondialdehyde], in Liver (PMID 32220030)
- [Methionine deficiency co-treated with Choline deficiency] affects lipid catabolic process, in Liver (PMID 32220030)
- [[Methionine deficiency co-treated with Choline deficiency] affects lipid catabolic process] which results in increased abundance of Malondialdehyde, in Liver (PMID 32220030)
- [Methionine deficiency co-treated with Choline deficiency] results in increased lipid catabolic process, in Liver (PMID 22915297)
- Quercetin inhibits the reaction [[Methionine deficiency co-treated with Choline deficiency] results in increased lipid catabolic process], in Liver (PMID 22915297)
- Resveratrol inhibits the reaction [[Choline deficiency co-treated with Methionine deficiency] results in increased lipid catabolic process], in Liver, Cell Line (PMID 26498332)
- Ursolic Acid inhibits the reaction [Choline results in increased lipid catabolic process], in Liver (PMID 27567547)
- alisol A 24-acetate inhibits the reaction [[Methionine deficiency co-treated with Choline deficiency] results in increased lipid droplet formation], in Liver (PMID 27773935)
- Atorvastatin inhibits the reaction [[Methionine deficiency co-treated with Choline deficiency] results in increased lipid droplet formation], in Liver (PMID 37023836)
- chrysin inhibits the reaction [[Methionine deficiency co-treated with Choline deficiency] results in increased lipid droplet formation], in Liver (PMID 32220030)
- Emodin inhibits the reaction [[Methionine deficiency co-treated with Choline deficiency] results in increased lipid droplet formation], in Liver (PMID 37023836)
- [Methionine deficiency co-treated with Choline deficiency co-treated with Dietary Fats] results in increased lipid droplet formation, in Liver (PMID 31678261)
- [Methionine deficiency co-treated with Choline deficiency] results in increased lipid droplet formation, in Liver (PMID 27773935, 32220030, 37023836)
- rhein inhibits the reaction [[Methionine deficiency co-treated with Choline deficiency] results in increased lipid droplet formation], in Liver (PMID 37023836)
- Smoke promotes the reaction [[Methionine deficiency co-treated with Choline deficiency co-treated with Dietary Fats] results in increased lipid droplet formation], in Liver (PMID 31678261)
- [Methionine deficiency co-treated with Choline deficiency] results in decreased lipid homeostasis, in Liver (PMID 25712622)
- [[Methionine deficiency co-treated with Choline deficiency] results in decreased lipid homeostasis] which results in increased abundance of Fatty Acids, Nonesterified, in Liver (PMID 25712622)
- [[Methionine deficiency co-treated with Choline deficiency] results in decreased lipid homeostasis] which results in increased abundance of Triglycerides, in Liver (PMID 25712622)
- Quercetin inhibits the reaction [[Methionine deficiency co-treated with Choline deficiency] results in decreased lipid homeostasis], in Liver (PMID 25712622)
- Quercetin inhibits the reaction [[[Methionine deficiency co-treated with Choline deficiency] results in decreased lipid homeostasis] which results in increased abundance of Fatty Acids, Nonesterified], in Liver (PMID 25712622)
- Quercetin inhibits the reaction [[[Methionine deficiency co-treated with Choline deficiency] results in decreased lipid homeostasis] which results in increased abundance of Triglycerides], in Liver (PMID 25712622)
- Choline inhibits the reaction [perfluorooctane sulfonic acid affects lipid metabolic process], in Liver (PMID 27413108)
- 2-acetoxy-5-(2-4-(trifluoromethyl)phenethylamino)benzoic acid inhibits the reaction [[Choline deficiency co-treated with Ethionine] results in increased lipid oxidation], in Pancreas (PMID 22575522)
- 2-acetoxy-5-(2-4-(trifluoromethyl)phenethylamino)benzoic acid inhibits the reaction [[Choline deficiency co-treated with Ethionine] results in increased lipid oxidation], in Plasma (PMID 22575522)
- 2-acetoxy-5-(2-4-(trifluoromethyl)phenethylamino)benzoic acid inhibits the reaction [[[Choline deficiency co-treated with Ethionine] results in increased lipid oxidation] which results in increased abundance of Malondialdehyde], in Pancreas (PMID 22575522)
- 2-acetoxy-5-(2-4-(trifluoromethyl)phenethylamino)benzoic acid inhibits the reaction [[[Choline deficiency co-treated with Ethionine] results in increased lipid oxidation] which results in increased abundance of Malondialdehyde], in Plasma (PMID 22575522)
- 5-(3-methoxy-5-(4-methoxystyryl)phenoxy)-2,2-dimethylpentanoic acid analog inhibits the reaction [[Methionine deficiency co-treated with Choline deficiency] results in increased lipid oxidation], in Liver (PMID 30745416)
- 5-(3-methoxy-5-(4-methoxystyryl)phenoxy)-2,2-dimethylpentanoic acid analog inhibits the reaction [[[Methionine deficiency co-treated with Choline deficiency] results in increased lipid oxidation] which results in increased abundance of Lipid Peroxides], in Liver (PMID 30745416)
- [Choline deficiency co-treated with Ethionine] results in increased lipid oxidation, in Pancreas (PMID 22575522)
- [Choline deficiency co-treated with Ethionine] results in increased lipid oxidation, in Plasma (PMID 22575522)
- [[Choline deficiency co-treated with Ethionine] results in increased lipid oxidation] which results in increased abundance of Malondialdehyde, in Pancreas (PMID 22575522)
- [[Choline deficiency co-treated with Ethionine] results in increased lipid oxidation] which results in increased abundance of Malondialdehyde, in Plasma (PMID 22575522)
- [Methionine deficiency co-treated with Choline deficiency] results in increased lipid oxidation, in Liver (PMID 25712622, 30745416)
- [[Methionine deficiency co-treated with Choline deficiency] results in increased lipid oxidation] which results in increased abundance of Lipid Peroxides, in Liver (PMID 30745416)
- obeticholic acid inhibits the reaction [[Methionine deficiency co-treated with Choline deficiency] results in increased lipid oxidation], in Liver (PMID 30745416)
- obeticholic acid inhibits the reaction [[[Methionine deficiency co-treated with Choline deficiency] results in increased lipid oxidation] which results in increased abundance of Lipid Peroxides], in Liver (PMID 30745416)
- Quercetin inhibits the reaction [[Methionine deficiency co-treated with Choline deficiency] results in increased lipid oxidation], in Liver (PMID 25712622)
- Resveratrol inhibits the reaction [[Methionine deficiency co-treated with Choline deficiency] results in increased lipid oxidation], in Liver (PMID 30745416)
- Resveratrol inhibits the reaction [[[Methionine deficiency co-treated with Choline deficiency] results in increased lipid oxidation] which results in increased abundance of Lipid Peroxides], in Liver (PMID 30745416)
- [Choline deficiency co-treated with Methionine deficiency] results in increased negative regulation of cell size, in Adipose Tissue, White, Adipocytes, White (PMID 25178843)
- Methionine inhibits the reaction [[Choline deficiency co-treated with Methionine deficiency] results in increased negative regulation of cell size], in Adipose Tissue, White, Adipocytes, White (PMID 25178843)
- Choline inhibits the reaction [Sodium Fluoride results in increased negative regulation of organ growth], in Brain (PMID 36286330)
- [[Vehicle Emissions results in increased abundance of Particulate Matter] which affects neurotransmitter metabolic process] which results in decreased abundance of Choline, in Frontal Lobe (PMID 38056096)
- Choline results in decreased nitric oxide biosynthetic process, in Serum (PMID 27567547)
- Ursolic Acid inhibits the reaction [Choline results in decreased nitric oxide biosynthetic process], in Serum (PMID 27567547)
- [Methionine deficiency co-treated with Choline deficiency] inhibits the reaction [JAK2 gene mutant form results in increased organ growth], in Liver (PMID 28100771)
- [Methionine deficiency co-treated with Choline deficiency] results in increased positive regulation of apoptotic process, in Liver (PMID 28100771, 28133511)
- 2-acetoxy-5-(2-4-(trifluoromethyl)phenethylamino)benzoic acid inhibits the reaction [[Choline deficiency co-treated with Ethionine] results in increased positive regulation of cellular extravasation], in Pancreas (PMID 22575522)
- 2-acetoxy-5-(2-4-(trifluoromethyl)phenethylamino)benzoic acid inhibits the reaction [[Choline deficiency co-treated with Ethionine] results in increased positive regulation of cellular extravasation], in Lung (PMID 22575522)
- [Choline deficiency co-treated with Ethionine] results in increased positive regulation of cellular extravasation, in Pancreas (PMID 22575522)
- [Choline deficiency co-treated with Ethionine] results in increased positive regulation of cellular extravasation, in Lung (PMID 22575522)
- [Methionine deficiency co-treated with Choline deficiency] results in increased positive regulation of cellular extravasation, in Leukocytes, Liver (PMID 28133511)
- JAK2 gene mutant form promotes the reaction [[Methionine deficiency co-treated with Choline deficiency] results in increased positive regulation of cholesterol storage], in Liver (PMID 28100771)
- [Methionine deficiency co-treated with Choline deficiency] results in increased positive regulation of cholesterol storage, in Liver (PMID 28100771)
- [PANX1 gene mutant form affects the susceptibility to [Dietary Fats co-treated with Choline deficiency]] which results in increased positive regulation of glutathione peroxidase activity, in Liver (PMID 29246445)
- [Choline deficiency co-treated with Methionine deficiency] results in increased positive regulation of lipid catabolic process, in Adipose Tissue, White (PMID 25178843)
- [[Choline deficiency co-treated with Methionine deficiency] results in increased positive regulation of lipid catabolic process] which results in increased abundance of 12-Hydroxy-5,8,10,14-eicosatetraenoic Acid, in Serum (PMID 25178843)
- [[Choline deficiency co-treated with Methionine deficiency] results in increased positive regulation of lipid catabolic process] which results in increased abundance of Fatty Acids, Nonesterified, in Serum (PMID 25178843)
- [[Choline deficiency co-treated with Methionine deficiency] results in increased positive regulation of lipid catabolic process] which results in increased abundance of Linoleic Acid, in Serum (PMID 25178843)
- [[Choline deficiency co-treated with Methionine deficiency] results in increased positive regulation of lipid catabolic process] which results in increased abundance of Oleic Acid, in Serum (PMID 25178843)
- Methionine inhibits the reaction [[Choline deficiency co-treated with Methionine deficiency] results in increased positive regulation of lipid catabolic process], in Adipose Tissue, White (PMID 25178843)
- Methionine inhibits the reaction [[[Choline deficiency co-treated with Methionine deficiency] results in increased positive regulation of lipid catabolic process] which results in increased abundance of 12-Hydroxy-5,8,10,14-eicosatetraenoic Acid], in Serum (PMID 25178843)
- Methionine inhibits the reaction [[[Choline deficiency co-treated with Methionine deficiency] results in increased positive regulation of lipid catabolic process] which results in increased abundance of Fatty Acids, Nonesterified], in Serum (PMID 25178843)
- Methionine inhibits the reaction [[[Choline deficiency co-treated with Methionine deficiency] results in increased positive regulation of lipid catabolic process] which results in increased abundance of Linoleic Acid], in Serum (PMID 25178843)
- Methionine inhibits the reaction [[[Choline deficiency co-treated with Methionine deficiency] results in increased positive regulation of lipid catabolic process] which results in increased abundance of Oleic Acid], in Serum (PMID 25178843)
- [Methionine deficiency co-treated with Choline deficiency] results in decreased positive regulation of multicellular organism growth, in Body Regions (PMID 28133511)
- 2-acetoxy-5-(2-4-(trifluoromethyl)phenethylamino)benzoic acid inhibits the reaction [[Choline deficiency co-treated with Ethionine] results in increased positive regulation of necrotic cell death], in Pancreas (PMID 22575522)
- 2-acetoxy-5-(2-4-(trifluoromethyl)phenethylamino)benzoic acid inhibits the reaction [[Choline deficiency co-treated with Ethionine] results in increased positive regulation of necrotic cell death], in Liver (PMID 22575522)
- [Choline deficiency co-treated with Ethionine] results in increased positive regulation of necrotic cell death, in Pancreas (PMID 22575522)
- [Choline deficiency co-treated with Ethionine] results in increased positive regulation of necrotic cell death, in Liver (PMID 22575522)
- JAK2 gene mutant form inhibits the reaction [[Methionine deficiency co-treated with Choline deficiency] results in increased positive regulation of sequestering of triglyceride], in Liver (PMID 28100771)
- [Methionine deficiency co-treated with Choline deficiency] results in increased positive regulation of sequestering of triglyceride, in Liver (PMID 28100771)
- AHR gene alternative form affects the reaction [[beta-Naphthoflavone affects primary metabolic process] which results in increased abundance of Choline], in Liver (PMID 29521512)
- [beta-Naphthoflavone affects primary metabolic process] which results in increased abundance of Choline, in Liver (PMID 29521512)
- Choline affects prostanoid metabolic process, in Serum (PMID 27567547)
- Ursolic Acid affects the reaction [Choline affects prostanoid metabolic process], in Serum (PMID 27567547)
- alisol A 24-acetate inhibits the reaction [[Choline deficiency co-treated with Methionine deficiency] results in increased reactive oxygen species biosynthetic process], in Liver (PMID 29883724)
- Chloroquine promotes the reaction [[Choline deficiency co-treated with Methionine deficiency] results in increased reactive oxygen species biosynthetic process], in Liver, Cell Line (PMID 26498332)
- [Choline deficiency co-treated with Methionine deficiency] results in increased reactive oxygen species biosynthetic process, in Liver, Cell Line (PMID 26498332)
- [Choline deficiency co-treated with Methionine deficiency] results in increased reactive oxygen species biosynthetic process, in Liver (PMID 29883724)
- Resveratrol inhibits the reaction [[Choline deficiency co-treated with Methionine deficiency] results in increased reactive oxygen species biosynthetic process], in Liver, Cell Line (PMID 26498332)
- chrysin inhibits the reaction [[[Methionine deficiency co-treated with Choline deficiency] affects reactive oxygen species metabolic process] which results in increased abundance of Reactive Oxygen Species], in Liver (PMID 32220030)
- [Methionine deficiency co-treated with Choline deficiency] affects reactive oxygen species metabolic process, in Liver (PMID 32220030)
- [[Methionine deficiency co-treated with Choline deficiency] affects reactive oxygen species metabolic process] which results in increased abundance of Reactive Oxygen Species, in Liver (PMID 32220030)
- [cyanoginosin LR affects regulation of lipid metabolic process] which results in increased abundance of Choline, in Serum (PMID 26984711)
- [cyanoginosin LR affects regulation of lipid metabolic process] which results in increased abundance of Choline, in Liver (PMID 26984711)
- [triptolide affects regulation of metabolic process] which results in decreased abundance of Choline, in Liver (PMID 32835833)
- [Choline deficiency co-treated with Ethionine] results in increased regulation of organ growth, in Pancreas (PMID 1713672)
- ebselen inhibits the reaction [[Choline deficiency co-treated with Ethionine] results in increased regulation of organ growth], in Pancreas (PMID 1713672)
- [Methionine deficiency co-treated with Choline deficiency] results in decreased regulation of organ growth, in Liver (PMID 20350562)
- [bisphenol A affects regulation of primary metabolic process] which results in decreased abundance of Choline, in Serum (PMID 30208560)
- [[bisphenol A co-treated with sodium arsenite] affects regulation of primary metabolic process] which results in decreased abundance of Choline, in Serum (PMID 30208560)
- [sodium arsenite affects regulation of primary metabolic process] which results in decreased abundance of Choline, in Serum (PMID 30208560)
- [Methionine deficiency co-treated with Choline deficiency] results in decreased S-adenosylmethionine biosynthetic process, in Liver (PMID 25690533)
- [Choline deficiency co-treated with Methionine deficiency] affects spermatogenesis, in Epididymis (PMID 33940107)
- [Choline deficiency co-treated with Methionine deficiency] results in decreased sperm motility, in Epididymis (PMID 33940107)
- Choline results in decreased superoxide dismutase activity, in Liver (PMID 27567547)
- chrysin inhibits the reaction [[Methionine deficiency co-treated with Choline deficiency] results in decreased superoxide dismutase activity], in Liver (PMID 32220030)
- [Methionine deficiency co-treated with Choline deficiency] results in decreased superoxide dismutase activity, in Liver (PMID 32220030)
- Ursolic Acid inhibits the reaction [Choline results in decreased superoxide dismutase activity], in Liver (PMID 27567547)
- alisol A 24-acetate inhibits the reaction [[Choline deficiency co-treated with Methionine deficiency] results in increased triglyceride biosynthetic process], in Serum (PMID 29883724)
- alisol A 24-acetate inhibits the reaction [[Choline deficiency co-treated with Methionine deficiency] results in increased triglyceride biosynthetic process], in Liver (PMID 29883724)
- alisol A 24-acetate inhibits the reaction [[Methionine deficiency co-treated with Choline deficiency] results in increased triglyceride biosynthetic process], in Serum (PMID 27773935)
- Chenodeoxycholic Acid affects the reaction [alisol A 24-acetate inhibits the reaction [[Choline deficiency co-treated with Methionine deficiency] results in increased triglyceride biosynthetic process]], in Serum (PMID 29883724)
- [Choline deficiency co-treated with Methionine deficiency] results in increased triglyceride biosynthetic process, in Serum (PMID 29883724)
- [Choline deficiency co-treated with Methionine deficiency] results in increased triglyceride biosynthetic process, in Liver (PMID 29883724)
- Choline results in increased triglyceride biosynthetic process, in Serum (PMID 27567547)
- [Methionine deficiency co-treated with Choline deficiency] results in increased triglyceride biosynthetic process, in Serum (PMID 27773935)
- [Methionine deficiency co-treated with Choline deficiency] results in increased triglyceride biosynthetic process, in Liver (PMID 27984176)
- olaparib inhibits the reaction [[Methionine deficiency co-treated with Choline deficiency] results in increased triglyceride biosynthetic process], in Liver (PMID 27984176)
- Ursolic Acid inhibits the reaction [Choline results in increased triglyceride biosynthetic process], in Serum (PMID 27567547)
- 5-(3-methoxy-5-(4-methoxystyryl)phenoxy)-2,2-dimethylpentanoic acid analog inhibits the reaction [[Methionine deficiency co-treated with Choline deficiency] results in decreased triglyceride homeostasis], in Liver (PMID 30745416)
- 5-(3-methoxy-5-(4-methoxystyryl)phenoxy)-2,2-dimethylpentanoic acid analog inhibits the reaction [[[Methionine deficiency co-treated with Choline deficiency] results in decreased triglyceride homeostasis] which results in increased abundance of Triglycerides], in Liver (PMID 30745416)
- [Choline deficiency co-treated with Amino Acids co-treated with Dietary Fats] results in decreased triglyceride homeostasis, in Serum (PMID 32579995)
- [[Choline deficiency co-treated with Amino Acids co-treated with Dietary Fats] results in decreased triglyceride homeostasis] which results in decreased abundance of Triglycerides, in Serum (PMID 32579995)
- [Dietary Fats co-treated with Choline deficiency] results in decreased triglyceride homeostasis, in Liver (PMID 29246445)
- [Dietary Fats co-treated with Choline deficiency] results in decreased triglyceride homeostasis, in Serum (PMID 29246445)
- [[Dietary Fats co-treated with Choline deficiency] results in decreased triglyceride homeostasis] which results in decreased abundance of Triglycerides, in Serum (PMID 29246445)
- [[Dietary Fats co-treated with Choline deficiency] results in decreased triglyceride homeostasis] which results in increased abundance of Triglycerides, in Liver (PMID 29246445)
- [Methionine deficiency co-treated with Choline deficiency] results in decreased triglyceride homeostasis, in Liver (PMID 28133511, 30745416)
- [Methionine deficiency co-treated with Choline deficiency] results in decreased triglyceride homeostasis, in Serum (PMID 28133511)
- [[Methionine deficiency co-treated with Choline deficiency] results in decreased triglyceride homeostasis] which results in increased abundance of Triglycerides, in Liver (PMID 28133511, 30745416)
- [[Methionine deficiency co-treated with Choline deficiency] results in decreased triglyceride homeostasis] which results in increased abundance of Triglycerides, in Serum (PMID 28133511)
- obeticholic acid inhibits the reaction [[Methionine deficiency co-treated with Choline deficiency] results in decreased triglyceride homeostasis], in Liver (PMID 30745416)
- obeticholic acid inhibits the reaction [[[Methionine deficiency co-treated with Choline deficiency] results in decreased triglyceride homeostasis] which results in increased abundance of Triglycerides], in Liver (PMID 30745416)
- chrysin inhibits the reaction [[[Methionine deficiency co-treated with Choline deficiency] affects triglyceride metabolic process] which results in increased abundance of Triglycerides], in Liver (PMID 32220030)
- fuzheng huayu inhibits the reaction [[[Methionine deficiency co-treated with Choline deficiency] affects triglyceride metabolic process] which results in increased abundance of Triglycerides], in Liver (PMID 38042390)
- [Methionine deficiency co-treated with Choline deficiency] affects triglyceride metabolic process, in Liver (PMID 32220030, 38042390)
- [Methionine deficiency co-treated with Choline deficiency] affects triglyceride metabolic process, in Serum (PMID 37023836)
- [[Methionine deficiency co-treated with Choline deficiency] affects triglyceride metabolic process] which results in decreased abundance of Triglycerides, in Serum (PMID 37023836)
- [[Methionine deficiency co-treated with Choline deficiency] affects triglyceride metabolic process] which results in increased abundance of Triglycerides, in Liver (PMID 32220030, 38042390)
- [Methionine deficiency co-treated with Choline deficiency co-treated with Dietary Fats] affects triglyceride metabolic process, in Liver (PMID 31678261)
- [[Methionine deficiency co-treated with Choline deficiency co-treated with Dietary Fats] affects triglyceride metabolic process] which results in increased abundance of Triglycerides, in Liver (PMID 31678261)
- Smoke promotes the reaction [[[Methionine deficiency co-treated with Choline deficiency co-treated with Dietary Fats] affects triglyceride metabolic process] which results in increased abundance of Triglycerides], in Liver (PMID 31678261)
- tianhuang inhibits the reaction [[[Methionine deficiency co-treated with Choline deficiency] affects triglyceride metabolic process] which results in increased abundance of Triglycerides], in Liver (PMID 38042390)
- chrysin inhibits the reaction [[Methionine deficiency co-treated with Choline deficiency] inhibits the reaction [tyloxapol results in increased very-low-density lipoprotein particle]], in Serum (PMID 32220030)
- chrysin inhibits the reaction [[Methionine deficiency co-treated with Choline deficiency] results in decreased very-low-density lipoprotein particle], in Serum (PMID 32220030)
- [Methionine deficiency co-treated with Choline deficiency] inhibits the reaction [tyloxapol results in increased very-low-density lipoprotein particle], in Serum (PMID 32220030)
- [Methionine deficiency co-treated with Choline deficiency] results in decreased very-low-density lipoprotein particle, in Serum (PMID 32220030)
